Organism: Crocosphaera subtropica (strain ATCC 51142 / BH68) (Cyanothece sp. (strain ATCC 51142))

Sub-pathway: CTP from UDP
Step 2 of 2: CTP synthase, gene pyrG (cce_2923), UniProt B1WV74, EC 6.3.4.2
  UTP + L-glutamine + ATP + H2O = CTP + L-glutamate + ADP + phosphate + 2 H(+) [RHEA:26426]
  L-glutamine + H2O = L-glutamate + NH4(+) [RHEA:15889]
  UTP + NH4(+) + ATP = CTP + ADP + phosphate + 2 H(+) [RHEA:16597]
  Regulation: Allosterically activated by GTP, when glutamine is the substrate; GTP has no effect on the reaction when ammonia is the substrate. The allosteric effector GTP functions by stabilizing the protein conformation that binds the tetrahedral intermediate(s) formed during glutamine hydrolysis. Inhibited by the product CTP, via allosteric rather than competitive inhibition.
  Evidence for the pathway: by sequence model

Pathway: CTP biosynthesis via de novo pathway (pyrimidine metabolism) in Crocosphaera subtropica (strain ATCC 51142 / BH68) (Cyanothece sp. (strain ATCC 51142)).
